MIR130B (Homo sapiens): relations recorded in Comparative Toxicogenomics Database

MIR130B is affected by (S)-colchicine [PMID 35134991]; benzo[a]pyrene [PMID 27901495]; crocidolite asbestos [PMID 32311379]; cyclosporin A [PMID 27989131]; decabromodiphenyl ether [PMID 34166751]; formaldehyde [PMID 21147603]; hydrogen peroxide [PMID 26339600]; paracetamol [PMID 28545106, 29067470]; pentanal [PMID 26079696]; propanal [PMID 26079696]; sodium arsenite [PMID 34032870].